MNXR157726: Galactolipid galactosyltransferase(18:1(9Z)/16:3(6Z,9Z,12Z))

Reaction: 1,2-Diacyl-sn-glycerol(14:0/16:1(9Z)) (MNXM1091499) + Digalactosyl-diacylglycerol(18:1(9Z)/16:3(6Z,9Z,12Z)) (MNXM1092842) = 1,2-Diacyl-3-O-galactosyl-sn-glycerol(14:0/16:1(9Z)) (MNXM1093363) + 1,2-Diacyl-3-O-galactosyl-sn-glycerol(18:1(9Z)/16:3(6Z,9Z,12Z)) (MNXM1093375)
Not balanced or not checked.
Compounds:
- 1,2-Diacyl-sn-glycerol(14:0/16:1(9Z)) (MNXM1091499; biggM:12dgr1401619Z)
- Digalactosyl-diacylglycerol(18:1(9Z)/16:3(6Z,9Z,12Z)) (MNXM1092842; biggM:dgdg1819Z163n4)
- 1,2-Diacyl-3-O-galactosyl-sn-glycerol(14:0/16:1(9Z)) (MNXM1093363; biggM:mgdg1401619Z)
- 1,2-Diacyl-3-O-galactosyl-sn-glycerol(18:1(9Z)/16:3(6Z,9Z,12Z)) (MNXM1093375; biggM:mgdg1819Z163n4)

The same reaction in each source database:
- BiGG GGGT_OLE_HDTE_2_h (Galactolipid galactosyltransferase(18:1(9Z)/16:3(6Z,9Z,12Z))): 1,2-Diacyl-sn-glycerol(14:0/16:1(9Z)) + Digalactosyl-diacylglycerol(18:1(9Z)/16:3(6Z,9Z,12Z)) = 1,2-Diacyl-3-O-galactosyl-sn-glycerol(14:0/16:1(9Z)) + 1,2-Diacyl-3-O-galactosyl-sn-glycerol(18:1(9Z)/16:3(6Z,9Z,12Z))
